Urea degradation in Glycine max (Soybean) (Glycine hispida)

Class: Nitrogen metabolism

Sub-pathway: CO(2) and NH(3) from urea (urease route)
Step 1 of 1: Urease, gene EU4, UniProt P08298, EC 3.5.1.5
  urea + 2 H2O + H(+) = hydrogencarbonate + 2 NH4(+) [RHEA:20557]
  Cofactors: Ni(2+)
  Function: Catalyzes the conversion of urea to ammonia and carbon dioxide, thus allowing organisms to use exogenous and internally generated urea as a nitrogen source (Probable). May be involved in plant defense to pathogenic fungi (PubMed:22382992).
  Evidence for the pathway: curator inference
